MetaCyc pathway class: Urate Degradation

ModelSEED biochemistry holds 29 reactions in this class.

Broader classes: Aromatic Compound Degradation; Degradation/Utilization/Assimilation

Pathways whose reactions all fall in this class (11):
- adenosine nucleotides degradation I (12 reactions)
- allantoin degradation to glyoxylate I (3 reactions)
- allantoin degradation to ureidoglycolate I (urea producing) (2 reactions)
- guanosine nucleotides degradation I (6 reactions)
- guanosine nucleotides degradation II (6 reactions)
- purine nucleotides degradation I (plants) (18 reactions)
- superpathway of guanosine nucleotides degradation (plants) (10 reactions)
- superpathway of purines degradation in plants (26 reactions)
- urate conversion to allantoin I (5 reactions)
- urate conversion to allantoin II (5 reactions)
- urate conversion to allantoin III (4 reactions)